Left side:
- (9Z)-eicosenoyl-CoA [(9Z)-icos-9-enoyl-CoA(4−)]: CHEBI:232891; formula C41H68N7O17P3S, charge -4; SMILES CCCCCCCCCC/C=C\CCCCCCCC(=O)SCCNC(=O)CCNC(=O)[C@H](O)C(C)(C)COP(=O)([O-])OP(=O)([O-])OC[C@H]1O[C@@H](n2cnc3c(N)ncnc32)[C@H](O)[C@@H]1OP(=O)([O-])[O-]
- O2 [dioxygen]: CHEBI:15379; formula O2, charge 0; SMILES O=O
Right side:
- (2E,9Z)-eicosadienoyl-CoA [(2E,9Z)-icosadi-2,9-enoyl-CoA(4−)]: CHEBI:232892; formula C41H66N7O17P3S, charge -4; SMILES CCCCCCCCCC/C=C\CCCCC/C=C/C(=O)SCCNC(=O)CCNC(=O)[C@H](O)C(C)(C)COP(=O)([O-])OP(=O)([O-])OC[C@H]1O[C@@H](n2cnc3c(N)ncnc32)[C@H](O)[C@@H]1OP(=O)([O-])[O-]
- H2O2 [hydrogen peroxide]: CHEBI:16240; formula H2O2, charge 0; SMILES OO
Reaction SMILES (left to right): CCCCCCCCCC/C=C\CCCCCCCC(=O)SCCNC(=O)CCNC(=O)[C@H](O)C(C)(C)COP(=O)([O-])OP(=O)([O-])OC[C@H]1O[C@@H](N2C=NC3=C2N=CN=C3N)[C@H](O)[C@@H]1OP(=O)([O-])[O-].O=O>>CCCCCCCCCC/C=C\CCCCC/C=C/C(=O)SCCNC(=O)CCNC(=O)[C@H](O)C(C)(C)COP(=O)([O-])OP(=O)([O-])OC[C@H]1O[C@@H](N2C=NC3=C2N=CN=C3N)[C@H](O)[C@@H]1OP(=O)([O-])[O-].[H]OO[H]
Status: preliminary, chemically balanced.

Enzymes curated in Swiss-Prot (7 proteins, 7 organisms):
- Bos taurus (Bovine): ACOX1, Peroxisomal acyl-coenzyme A oxidase 1 (Q3SZP5; physiological direction left-to-right; by similarity)
- Cavia porcellus (Guinea pig): ACOX1, Peroxisomal acyl-coenzyme A oxidase 1 (Q9Z1N0; physiological direction left-to-right; by similarity)
- Homo sapiens (Human): ACOX1, Peroxisomal acyl-coenzyme A oxidase 1 (Q15067; physiological direction left-to-right; curator inference; PMID:17458872)
- Mus musculus (Mouse): Acox1, Peroxisomal acyl-coenzyme A oxidase 1 (Q9R0H0; physiological direction left-to-right; by similarity)
- Phascolarctos cinereus (Koala): ACOX1, Peroxisomal acyl-coenzyme A oxidase 1 (Q8HYL8; physiological direction left-to-right; by similarity)
- Pongo abelii (Sumatran orangutan) (Pongo pygmaeus abelii): ACOX1, Peroxisomal acyl-coenzyme A oxidase 1 (Q5RC19; physiological direction left-to-right; by similarity)
- Rattus norvegicus (Rat): Acox1, Peroxisomal acyl-coenzyme A oxidase 1 (P07872; physiological direction left-to-right; by similarity)

Literature: PMID:16826508

These participants make up RHEA:87099: (9Z)-eicosenoyl-CoA + O2 = (2E,9Z)-eicosadienoyl-CoA + H2O2
Comment: Inferred from experimental evidence in parent RHEA:78851.
Specific form of: a long-chain 2,3-saturated fatty acyl-CoA + O2 = a long-chain (2E)-enoyl-CoA + H2O2 (RHEA:78851)
